Pathway figure: Graph showed the mechanism thatNeospora caninum induced host cell PFKFB3-driven glycolysis to facilitate intracellular replication of parasites
Paper: Neospora caninum hijacks host PFKFB3-driven glycolysis to facilitate intracellular propagation of parasites. De-Liang Tao, et al. Vet Res. 2025 Apr 30;56(NA). PMC12042381, F10

Caption: A graph showed the mechanism thatNeospora caninum induced host cell PFKFB3-driven glycolysis to facilitate intracellular replication of parasites.N. caninum infection activated the JNK signalling pathway that inhibited ubiquitination degradation of HIF-1α to promote the expression of HIF-1α. HIF-1α promoted PFKFB3-driven glycolysis to facilitate the propagation of N. caninum tachyzoites
